CellML model, repository ModelEngineering/ExplorerSB: A Detailed Computational Model for the Mammalian Circadian Clock

Publication: PMID 12775757

This CellML model runs in OpenCell to recreate the published results (figure 2A from the published paper, where KAC = 0.6nM). The model needs to be run for 160 hours with a step size of 0.1 hours, and MP, MB and MC are plotted. Ignore the first couple of oscillations as the model needs to stabilise. Please note that the model presented here is the extended version of the model which includes equations to define the role of REV-ERB-alpha in inhibiting the transcription of Bmal1. There are 19 equations and the parameters are listed as part of the Supplementary data set under Figure 8.
ABSTRACT: We present a computational model for the mammalian circadian clock based on the intertwined positive and negative regulatory loops involving the Per, Cry, Bmal1, Clock, and Rev-Erb alpha genes. In agreement with experimental observations, the model can give rise to sustained circadian oscillations in continuous darkness, characterized by an antiphase relationship between Per/Cry/Rev-Erbalpha and Bmal1 mRNAs. Sustained oscillations correspond to the rhythms autonomously generated by suprachiasmatic nuclei. For other parameter values, damped oscillations can also be obtained in the model. These oscillations, which transform into sustained oscillations when coupled to a periodic signal, correspond to rhythms produced by peripheral tissues. When incorporating the light-induced expression of the Per gene, the model accounts for entrainment of the oscillations by light-dark cycles. Simulations show that the phase of the oscillations can then vary by several hours with relatively minor changes in parameter values. Such a lability of the phase could account for physiological disorders related to circadian rhythms in humans, such as advanced or delayed sleep phase syndrome, whereas the lack of entrainment by light-dark cycles can be related to the non-24h sleep-wake syndrome. The model uncovers the possible existence of multiple sources of oscillatory behavior. Thus, in conditions where the indirect negative autoregulation of Per and Cry expression is inoperative, the model indicates the possibility that sustained oscillations might still arise from the negative autoregulation of Bmal1 expression.
The original paper reference is cited below:
Toward a detailed computational model for the mammalian circadian clock, Jean-Christophe Leloup and Albert Goldbeter, 2003,PNAS, 100, 7051-7056. PubMed ID: 12775757

Component MP
  values: MP = 0.1 nanomolar, vsP = 2.4 flux, vmP = 2.2 flux, kdmp = 0.02 first order rate constant, KAP = 0.6 nanomolar, KmP = 0.3 nanomolar
  d(MP)/dtime = vsP * BN^n / (KAP^n + BN^n) - (vmP * MP / (KmP + MP) + kdmp * MP)
Component MC
  values: MC = 1.2 nanomolar, vsC = 2.2 flux, vmC = 2 flux, kdmc = 0.02 first order rate constant, KAC = 0.6 nanomolar, KmC = 0.4 nanomolar
  d(MC)/dtime = vsC * BN^n / (KAC^n + BN^n) - (vmC * MC / (KmC + MC) + kdmc * MC)
Component MB
  values: MB = 9 nanomolar, vsB = 1.8 flux, vmB = 1.3 flux, kdmb = 0.02 first order rate constant, KIB = 2.2 nanomolar, KmB = 0.4 nanomolar
  d(MB)/dtime = vsB * KIB^m / (KIB^m + RN^m) - (vmB * MB / (KmB + MB) + kdmb * MB)
Component MR
  values: MR = 1.5 nanomolar, vsR = 1.6 flux, vmR = 1.6 flux, kdmr = 0.02 first order rate constant, KAR = 0.6 nanomolar, KmR = 0.4 nanomolar
  d(MR)/dtime = vsR * BN^h / (KAR^h + BN^h) - (vmR * MR / (KmR + MR) + kdmr * MR)
Component PC
  values: PC = 0.1 nanomolar
  d(PC)/dtime = ksP * MP + V2P * PCP / (Kdp + PCP) + k4 * PCC - (V1P * PC / (Kp + PC) + k3 * PC * CC + kdn * PC)
Component CC
  values: CC = 0.1 nanomolar
  d(CC)/dtime = ksC * MC + V2C * CCP / (Kdp + CCP) + k4 * PCC - (V1C * CC / (Kp + CC) + k3 * PC * CC + kdnc * CC)
Component RC
  values: RC = 0.1 nanomolar
  d(RC)/dtime = ksR * MR + k10 * RN - (k9 * RC + vdRC * RC / (Kd + RC) + kdn * RC)
Component PCP
  values: PCP = 0.1 nanomolar
  d(PCP)/dtime = V1P * PC / (Kp + PC) - (V2P * PCP / (Kdp + PCP) + vdPC * PCP / (Kd + PCP) + kdn * PCP)
Component CCP
  values: CCP = 0.1 nanomolar
  d(CCP)/dtime = V1C * CC / (Kp + CC) - (V2C * CCP / (Kdp + CCP) + vdCC * CCP / (Kd + CCP) + kdn * CCP)
Component PCC
  values: PCC = 0.1 nanomolar
  d(PCC)/dtime = V2PC * PCCP / (Kdp + PCCP) + k3 * PC * CC + k2 * PCN - (V1PC * PCC / (Kp + PCC) + k4 * PCC + k1 * PCC + kdn * PCC)
Component PCN
  values: PCN = 0.1 nanomolar
  d(PCN)/dtime = V4PC * PCNP / (Kdp + PCNP) + k1 * PCC + k8 * IN - (V3PC * PCN / (Kp + PCN) + k2 * PCN + k7 * BN * PCN + kdn * PCN)
Component RN
  values: RN = 0.1 nanomolar
  d(RN)/dtime = k9 * RC - (k10 * RN + vdRN * RN / (Kd + RN) + kdn * RN)
Component PCCP
  values: PCCP = 0.1 nanomolar
  d(PCCP)/dtime = V1PC * PCC / (Kp + PCC) - (V2PC * PCCP / (Kdp + PCCP) + vdPCC * PCCP / (Kd + PCCP) + kdn * PCCP)
Component PCNP
  values: PCNP = 0.1 nanomolar
  d(PCNP)/dtime = V3PC * PCN / (Kp + PCN) - (V4PC * PCNP / (Kdp + PCNP) + vdPCN * PCNP / (Kd + PCNP) + kdn * PCNP)
Component BC
  values: BC = 0.1 nanomolar
  d(BC)/dtime = V2B * BCP / (Kdp + BCP) + k6 * BN + ksB * MB - (V1B * BC / (Kp + BC) + k5 * BC + kdn * BC)
Component BCP
  values: BCP = 0.1 nanomolar
  d(BCP)/dtime = V1B * BC / (Kp + BC) - (V2B * BCP / (Kdp + BCP) + vdBC * BCP / (Kd + BCP) + kdn * BCP)
Component BN
  values: BN = 0.1 nanomolar
  d(BN)/dtime = V4B * BNP / (Kdp + BNP) + k5 * BC + k8 * IN - (V3B * BN / (Kp + BN) + k6 * BN + k7 * BN * PCN + kdn * BN)
Component BNP
  values: BNP = 0.1 nanomolar
  d(BNP)/dtime = V3B * BN / (Kp + BN) - (V4B * BNP / (Kdp + BNP) + vdBN * BNP / (Kd + BNP) + kdn * BNP)
Component IN
  values: IN = 0.1 nanomolar
  d(IN)/dtime = k7 * BN * PCN - (k8 * IN + vdIN * IN / (Kd + IN) + kdn * IN)
Component model_parameters
  values: k1 = 0.8 first order rate constant, k2 = 0.4 first order rate constant, k3 = 0.8 second order rate constant, k4 = 0.4 first order rate constant, k5 = 0.8 first order rate constant, k6 = 0.4 first order rate constant, k7 = 1 second order rate constant, k8 = 0.2 first order rate constant, k9 = 0.8 first order rate constant, k10 = 0.4 first order rate constant, kdnc = 0.02 first order rate constant, kdn = 0.02 first order rate constant, ksB = 0.32 first order rate constant, ksC = 3.2 first order rate constant, ksP = 1.2 first order rate constant, ksR = 1.7 first order rate constant, m = 2, n = 2, h = 2, Kd = 0.3 nanomolar, Kdp = 0.1 nanomolar, Kp = 1.006 nanomolar, V1B = 1.4 flux, V1C = 1.2 flux, V1P = 9.6 flux, V1PC = 2.4 flux, V2B = 0.2 flux, V2C = 0.2 flux, V2P = 0.6 flux, V2PC = 0.2 flux, V3B = 1.4 flux, V3PC = 2.4 flux, V4B = 0.4 flux, V4PC = 0.2 flux, vdBC = 3 flux, vdBN = 3 flux, vdCC = 1.4 flux, vdIN = 1.6 flux, vdPC = 3.4 flux, vdPCC = 1.4 flux, vdPCN = 1.4 flux, vdRC = 4.4 flux, vdRN = 0.8 flux